N-acetylglucosaminyl-diphospho-decaprenol L-rhamnosyltransferase (wbbL, UniProt P9WMY2)

Organism: Mycobacterium tuberculosis CDC1551
Cofactors: Magnesium, Manganese
EC: 2.4.1.289

Function
Involved in the biosynthesis of the mycolylarabinogalactan-peptidoglycan (mAGP) complex, an essential component of the mycobacterial cell wall. Catalyzes the transfer of the rhamnosyl moiety from dTDP-rhamnosyl (dTDP-Rha) onto the decaprenyl-pyrophosphoryl-GlcNAc (C50-PP-GlcNAc), yielding rhamnosyl-decaprenyl-pyrophosphoryl-GlcNAc (Rha-C50-PP-GlcNAc).

Reactions catalysed
dTDP-β-L-rhamnose + GL-1 <=> dTDP + GL-2